Spiperone
Mus musculus, Comparative Toxicogenomics Database, MeSH D013134

Spiperone binds to protein:
- Drd2 (PMID 11226678)

Interactions in context:
- amitraz inhibits the reaction [Spiperone binds to DRD2 protein] (PMID 2833825)
- demethylchlordimeform inhibits the reaction [Spiperone binds to DRD2 protein] (PMID 2833825)
- NR3C1 protein promotes the reaction [Spiperone binds to DRD2 protein] (PMID 11226678)
